# Trp_leader regulon

Organism: Shewanella sediminis HAW-EB3
Source: RegPrecise 3
Regulator type: RNA regulatory element
Size: 6 genes in 1 operons
Method: comparative genomics reconstruction; positions are relative to the first gene's start codon

Regulated operons:
Operon trpE-trpG-trpD-trpC-trpB-trpA
  Element: CATTAATTGGTGGTG... at -184 (score 46.5)
  trpE (Ssed_1686): Anthranilate synthase, aminase component (EC 4.1.3.27) # TrpAa
  trpG (Ssed_1685): Anthranilate synthase, amidotransferase component (EC 4.1.3.27) # TrpAb
  trpD (Ssed_1684): Anthranilate phosphoribosyltransferase (EC 2.4.2.18)
  trpC (Ssed_1683): Indole-3-glycerol phosphate synthase (EC 4.1.1.48) / Phosphoribosylanthranilate isomerase (EC 5.3.1.24)
  trpB (Ssed_1682): Tryptophan synthase beta chain (EC 4.2.1.20)
  trpA (Ssed_1681): Tryptophan synthase alpha chain (EC 4.2.1.20)

Biological process: Tryptophan biosynthesis
Regulator family: RF00513
Regulog: Trp_leader - Shewanellaceae
